NOP10 mutation
KEGG variant 55505v1, Homo sapiens
Type: Loss of function
Gene: NOP10  NOP10 ribonucleoprotein

## Variations
- mutations; OmimVar: 606471

## Networks
- Telomere length regulation (nt06510)

## Diseases
- Dyskeratosis congenita (H00507)
- Pulmonary fibrosis and/or bone marrow failure, telomere-related (H02569)

## References
- Walne AJ et al. Genetic heterogeneity in autosomal recessive dyskeratosis congenita with one subtype due to mutations in the telomerase-associated protein NOP10. Hum Mol Genet 16:1619-29 (2007) PMID:17507419
